Peptide_hormone_processing
Type: phenotype
Organism: Homo sapiens
Identifier: SIGNOR-PH88

Curated causal relations that act on it:
1. CHGA (Chromogranin-A) up-regulates Peptide_hormone_processing (phenotype) (indirect).
  Evidence (PMID 12456801; Mus musculus): CgA was initially identified as the major soluble matrix protein of secretory vesicles formed in neuroendocrine cells. Its functions include modulation of secretory granule stability, prohormone processing, and regulation of peptide sorting into secretory pathways